Relations of Homo sapiens MAGOH3P in Comparative Toxicogenomics Database, through Pathway Commons

MAGOH3P is affected by aristolochic acid A [PMID 33212167].